# L-Tyrosinal
KEGG compound C22021
Also called: (2S)-2-Amino-3-(4-hydroxyphenyl)propanal

Properties:
  Formula: C9H11NO2
  Exact mass: 165.0790
  Mol weight: 165.19

Reactions:
  L-Tyrosinal + NADP+ + AMP + Diphosphate <=> L-Tyrosine + NADPH + H+ + ATP (R12235, EC 1.2.1.101)

Cross-references:
  PubChem: 384585081
  PDB-CCD: TYB[PDBj]
